4-(5-benzo(1,3)dioxol-5-yl-4-pyridin-2-yl-1H-imidazol-2-yl)benzamide (part 100 of 119)
Homo sapiens, Comparative Toxicogenomics Database, MeSH C459179

- [NOG protein co-treated with trichostatin A co-treated with dorsomorphin co-treated with 4-(5-benzo(1,3)dioxol-5-yl-4-pyridin-2-yl-1H-imidazol-2-yl)benzamide] results in decreased expression of SALL4 mRNA (PMID 27188386)
- [NOG protein co-treated with trichostatin A co-treated with dorsomorphin co-treated with 4-(5-benzo(1,3)dioxol-5-yl-4-pyridin-2-yl-1H-imidazol-2-yl)benzamide] results in decreased expression of SAMTOR mRNA (PMID 27188386)
- [NOG protein co-treated with trichostatin A co-treated with dorsomorphin co-treated with 4-(5-benzo(1,3)dioxol-5-yl-4-pyridin-2-yl-1H-imidazol-2-yl)benzamide] results in decreased expression of SAT2 mRNA (PMID 27188386)
- [NOG protein co-treated with trichostatin A co-treated with dorsomorphin co-treated with 4-(5-benzo(1,3)dioxol-5-yl-4-pyridin-2-yl-1H-imidazol-2-yl)benzamide] results in decreased expression of SBNO1 mRNA (PMID 27188386)
- [NOG protein co-treated with trichostatin A co-treated with dorsomorphin co-treated with 4-(5-benzo(1,3)dioxol-5-yl-4-pyridin-2-yl-1H-imidazol-2-yl)benzamide] results in decreased expression of SCCPDH mRNA (PMID 27188386)
- [NOG protein co-treated with trichostatin A co-treated with dorsomorphin co-treated with 4-(5-benzo(1,3)dioxol-5-yl-4-pyridin-2-yl-1H-imidazol-2-yl)benzamide] results in decreased expression of SCD5 mRNA (PMID 27188386)
- [NOG protein co-treated with trichostatin A co-treated with dorsomorphin co-treated with 4-(5-benzo(1,3)dioxol-5-yl-4-pyridin-2-yl-1H-imidazol-2-yl)benzamide] results in decreased expression of SCHIP1 mRNA (PMID 27188386)
- [NOG protein co-treated with trichostatin A co-treated with dorsomorphin co-treated with 4-(5-benzo(1,3)dioxol-5-yl-4-pyridin-2-yl-1H-imidazol-2-yl)benzamide] results in decreased expression of SCUBE2 mRNA (PMID 27188386)
- [NOG protein co-treated with trichostatin A co-treated with dorsomorphin co-treated with 4-(5-benzo(1,3)dioxol-5-yl-4-pyridin-2-yl-1H-imidazol-2-yl)benzamide] results in decreased expression of SDC2 mRNA (PMID 27188386)
- [NOG protein co-treated with trichostatin A co-treated with dorsomorphin co-treated with 4-(5-benzo(1,3)dioxol-5-yl-4-pyridin-2-yl-1H-imidazol-2-yl)benzamide] results in decreased expression of SEC62 mRNA (PMID 27188386)
- [NOG protein co-treated with trichostatin A co-treated with dorsomorphin co-treated with 4-(5-benzo(1,3)dioxol-5-yl-4-pyridin-2-yl-1H-imidazol-2-yl)benzamide] results in decreased expression of SELENOM mRNA (PMID 27188386)
- [NOG protein co-treated with trichostatin A co-treated with dorsomorphin co-treated with 4-(5-benzo(1,3)dioxol-5-yl-4-pyridin-2-yl-1H-imidazol-2-yl)benzamide] results in decreased expression of SELENOT mRNA (PMID 27188386)
- [NOG protein co-treated with trichostatin A co-treated with dorsomorphin co-treated with 4-(5-benzo(1,3)dioxol-5-yl-4-pyridin-2-yl-1H-imidazol-2-yl)benzamide] results in decreased expression of SEMA3A mRNA (PMID 27188386)
- [NOG protein co-treated with trichostatin A co-treated with dorsomorphin co-treated with 4-(5-benzo(1,3)dioxol-5-yl-4-pyridin-2-yl-1H-imidazol-2-yl)benzamide] results in decreased expression of SEMA4D mRNA (PMID 27188386)
- [NOG protein co-treated with trichostatin A co-treated with dorsomorphin co-treated with 4-(5-benzo(1,3)dioxol-5-yl-4-pyridin-2-yl-1H-imidazol-2-yl)benzamide] results in decreased expression of SENP8 mRNA (PMID 27188386)
- [NOG protein co-treated with trichostatin A co-treated with dorsomorphin co-treated with 4-(5-benzo(1,3)dioxol-5-yl-4-pyridin-2-yl-1H-imidazol-2-yl)benzamide] results in decreased expression of SEPTIN10 mRNA (PMID 27188386)
- [NOG protein co-treated with trichostatin A co-treated with dorsomorphin co-treated with 4-(5-benzo(1,3)dioxol-5-yl-4-pyridin-2-yl-1H-imidazol-2-yl)benzamide] results in decreased expression of SEPTIN4 mRNA (PMID 27188386)
- [NOG protein co-treated with trichostatin A co-treated with dorsomorphin co-treated with 4-(5-benzo(1,3)dioxol-5-yl-4-pyridin-2-yl-1H-imidazol-2-yl)benzamide] results in decreased expression of SERGEF mRNA (PMID 27188386)
- [NOG protein co-treated with trichostatin A co-treated with dorsomorphin co-treated with 4-(5-benzo(1,3)dioxol-5-yl-4-pyridin-2-yl-1H-imidazol-2-yl)benzamide] results in decreased expression of SERINC5 mRNA (PMID 27188386)
- [NOG protein co-treated with trichostatin A co-treated with dorsomorphin co-treated with 4-(5-benzo(1,3)dioxol-5-yl-4-pyridin-2-yl-1H-imidazol-2-yl)benzamide] results in decreased expression of SERPINF1 mRNA (PMID 27188386)
- [NOG protein co-treated with trichostatin A co-treated with dorsomorphin co-treated with 4-(5-benzo(1,3)dioxol-5-yl-4-pyridin-2-yl-1H-imidazol-2-yl)benzamide] results in decreased expression of SESTD1 mRNA (PMID 27188386)
- [NOG protein co-treated with trichostatin A co-treated with dorsomorphin co-treated with 4-(5-benzo(1,3)dioxol-5-yl-4-pyridin-2-yl-1H-imidazol-2-yl)benzamide] results in decreased expression of SETBP1 mRNA (PMID 27188386)
- [NOG protein co-treated with trichostatin A co-treated with dorsomorphin co-treated with 4-(5-benzo(1,3)dioxol-5-yl-4-pyridin-2-yl-1H-imidazol-2-yl)benzamide] results in decreased expression of SETD2 mRNA (PMID 27188386)
- [NOG protein co-treated with trichostatin A co-treated with dorsomorphin co-treated with 4-(5-benzo(1,3)dioxol-5-yl-4-pyridin-2-yl-1H-imidazol-2-yl)benzamide] results in decreased expression of SF3B1 mRNA (PMID 27188386)
- [NOG protein co-treated with trichostatin A co-treated with dorsomorphin co-treated with 4-(5-benzo(1,3)dioxol-5-yl-4-pyridin-2-yl-1H-imidazol-2-yl)benzamide] results in decreased expression of SFRP1 mRNA (PMID 27188386)
- [NOG protein co-treated with trichostatin A co-treated with dorsomorphin co-treated with 4-(5-benzo(1,3)dioxol-5-yl-4-pyridin-2-yl-1H-imidazol-2-yl)benzamide] results in decreased expression of SFRP2 mRNA (PMID 27188386)
- [NOG protein co-treated with trichostatin A co-treated with dorsomorphin co-treated with 4-(5-benzo(1,3)dioxol-5-yl-4-pyridin-2-yl-1H-imidazol-2-yl)benzamide] results in decreased expression of SGCB mRNA (PMID 27188386)
- [NOG protein co-treated with trichostatin A co-treated with dorsomorphin co-treated with 4-(5-benzo(1,3)dioxol-5-yl-4-pyridin-2-yl-1H-imidazol-2-yl)benzamide] results in decreased expression of SH3D19 mRNA (PMID 27188386)
- [NOG protein co-treated with trichostatin A co-treated with dorsomorphin co-treated with 4-(5-benzo(1,3)dioxol-5-yl-4-pyridin-2-yl-1H-imidazol-2-yl)benzamide] results in decreased expression of SH3RF1 mRNA (PMID 27188386)
- [NOG protein co-treated with trichostatin A co-treated with dorsomorphin co-treated with 4-(5-benzo(1,3)dioxol-5-yl-4-pyridin-2-yl-1H-imidazol-2-yl)benzamide] results in decreased expression of SHISA2 mRNA (PMID 27188386)
- [NOG protein co-treated with trichostatin A co-treated with dorsomorphin co-treated with 4-(5-benzo(1,3)dioxol-5-yl-4-pyridin-2-yl-1H-imidazol-2-yl)benzamide] results in decreased expression of SHROOM3 mRNA (PMID 27188386)
- [NOG protein co-treated with trichostatin A co-treated with dorsomorphin co-treated with 4-(5-benzo(1,3)dioxol-5-yl-4-pyridin-2-yl-1H-imidazol-2-yl)benzamide] results in decreased expression of SINHCAF mRNA (PMID 27188386)
- [NOG protein co-treated with trichostatin A co-treated with dorsomorphin co-treated with 4-(5-benzo(1,3)dioxol-5-yl-4-pyridin-2-yl-1H-imidazol-2-yl)benzamide] results in decreased expression of SIX3-AS1 mRNA (PMID 27188386)
- [NOG protein co-treated with trichostatin A co-treated with dorsomorphin co-treated with 4-(5-benzo(1,3)dioxol-5-yl-4-pyridin-2-yl-1H-imidazol-2-yl)benzamide] results in decreased expression of SIX3 mRNA (PMID 27188386)
- [NOG protein co-treated with trichostatin A co-treated with dorsomorphin co-treated with 4-(5-benzo(1,3)dioxol-5-yl-4-pyridin-2-yl-1H-imidazol-2-yl)benzamide] results in decreased expression of SKA2 mRNA (PMID 27188386)
- [NOG protein co-treated with trichostatin A co-treated with dorsomorphin co-treated with 4-(5-benzo(1,3)dioxol-5-yl-4-pyridin-2-yl-1H-imidazol-2-yl)benzamide] results in decreased expression of SKIDA1 mRNA (PMID 27188386)
- [NOG protein co-treated with trichostatin A co-treated with dorsomorphin co-treated with 4-(5-benzo(1,3)dioxol-5-yl-4-pyridin-2-yl-1H-imidazol-2-yl)benzamide] results in decreased expression of SKIL mRNA (PMID 27188386)
- [NOG protein co-treated with trichostatin A co-treated with dorsomorphin co-treated with 4-(5-benzo(1,3)dioxol-5-yl-4-pyridin-2-yl-1H-imidazol-2-yl)benzamide] results in decreased expression of SLAIN1 mRNA (PMID 27188386)
- [NOG protein co-treated with trichostatin A co-treated with dorsomorphin co-treated with 4-(5-benzo(1,3)dioxol-5-yl-4-pyridin-2-yl-1H-imidazol-2-yl)benzamide] results in decreased expression of SLC16A14 mRNA (PMID 27188386)
- [NOG protein co-treated with trichostatin A co-treated with dorsomorphin co-treated with 4-(5-benzo(1,3)dioxol-5-yl-4-pyridin-2-yl-1H-imidazol-2-yl)benzamide] results in decreased expression of SLC16A9 mRNA (PMID 27188386)
- [NOG protein co-treated with trichostatin A co-treated with dorsomorphin co-treated with 4-(5-benzo(1,3)dioxol-5-yl-4-pyridin-2-yl-1H-imidazol-2-yl)benzamide] results in decreased expression of SLC1A6 mRNA (PMID 27188386)
- [NOG protein co-treated with trichostatin A co-treated with dorsomorphin co-treated with 4-(5-benzo(1,3)dioxol-5-yl-4-pyridin-2-yl-1H-imidazol-2-yl)benzamide] results in decreased expression of SLC25A21-AS1 mRNA (PMID 27188386)
- [NOG protein co-treated with trichostatin A co-treated with dorsomorphin co-treated with 4-(5-benzo(1,3)dioxol-5-yl-4-pyridin-2-yl-1H-imidazol-2-yl)benzamide] results in decreased expression of SLC25A29 mRNA (PMID 27188386)
- [NOG protein co-treated with trichostatin A co-treated with dorsomorphin co-treated with 4-(5-benzo(1,3)dioxol-5-yl-4-pyridin-2-yl-1H-imidazol-2-yl)benzamide] results in decreased expression of SLC25A36 mRNA (PMID 27188386)
- [NOG protein co-treated with trichostatin A co-treated with dorsomorphin co-treated with 4-(5-benzo(1,3)dioxol-5-yl-4-pyridin-2-yl-1H-imidazol-2-yl)benzamide] results in decreased expression of SLC2A12 mRNA (PMID 27188386)
- [NOG protein co-treated with trichostatin A co-treated with dorsomorphin co-treated with 4-(5-benzo(1,3)dioxol-5-yl-4-pyridin-2-yl-1H-imidazol-2-yl)benzamide] results in decreased expression of SLC35G1 mRNA (PMID 27188386)
- [NOG protein co-treated with trichostatin A co-treated with dorsomorphin co-treated with 4-(5-benzo(1,3)dioxol-5-yl-4-pyridin-2-yl-1H-imidazol-2-yl)benzamide] results in decreased expression of SLC38A4 mRNA (PMID 27188386)
- [NOG protein co-treated with trichostatin A co-treated with dorsomorphin co-treated with 4-(5-benzo(1,3)dioxol-5-yl-4-pyridin-2-yl-1H-imidazol-2-yl)benzamide] results in decreased expression of SLC39A6 mRNA (PMID 27188386)
- [NOG protein co-treated with trichostatin A co-treated with dorsomorphin co-treated with 4-(5-benzo(1,3)dioxol-5-yl-4-pyridin-2-yl-1H-imidazol-2-yl)benzamide] results in decreased expression of SLC6A8 mRNA (PMID 27188386)
- [NOG protein co-treated with trichostatin A co-treated with dorsomorphin co-treated with 4-(5-benzo(1,3)dioxol-5-yl-4-pyridin-2-yl-1H-imidazol-2-yl)benzamide] results in decreased expression of SLC7A3 mRNA (PMID 27188386)
- [NOG protein co-treated with trichostatin A co-treated with dorsomorphin co-treated with 4-(5-benzo(1,3)dioxol-5-yl-4-pyridin-2-yl-1H-imidazol-2-yl)benzamide] results in decreased expression of SLC7A8 mRNA (PMID 27188386)
- [NOG protein co-treated with trichostatin A co-treated with dorsomorphin co-treated with 4-(5-benzo(1,3)dioxol-5-yl-4-pyridin-2-yl-1H-imidazol-2-yl)benzamide] results in decreased expression of SLF1 mRNA (PMID 27188386)
- [NOG protein co-treated with trichostatin A co-treated with dorsomorphin co-treated with 4-(5-benzo(1,3)dioxol-5-yl-4-pyridin-2-yl-1H-imidazol-2-yl)benzamide] results in decreased expression of SMAD1 mRNA (PMID 27188386)
- [NOG protein co-treated with trichostatin A co-treated with dorsomorphin co-treated with 4-(5-benzo(1,3)dioxol-5-yl-4-pyridin-2-yl-1H-imidazol-2-yl)benzamide] results in decreased expression of SMAD2 mRNA (PMID 27188386)
- [NOG protein co-treated with trichostatin A co-treated with dorsomorphin co-treated with 4-(5-benzo(1,3)dioxol-5-yl-4-pyridin-2-yl-1H-imidazol-2-yl)benzamide] results in decreased expression of SMARCE1 mRNA (PMID 27188386)
- [NOG protein co-treated with trichostatin A co-treated with dorsomorphin co-treated with 4-(5-benzo(1,3)dioxol-5-yl-4-pyridin-2-yl-1H-imidazol-2-yl)benzamide] results in decreased expression of SMC3 mRNA (PMID 27188386)
- [NOG protein co-treated with trichostatin A co-treated with dorsomorphin co-treated with 4-(5-benzo(1,3)dioxol-5-yl-4-pyridin-2-yl-1H-imidazol-2-yl)benzamide] results in decreased expression of SMC5 mRNA (PMID 27188386)
- [NOG protein co-treated with trichostatin A co-treated with dorsomorphin co-treated with 4-(5-benzo(1,3)dioxol-5-yl-4-pyridin-2-yl-1H-imidazol-2-yl)benzamide] results in decreased expression of SMCHD1 mRNA (PMID 27188386)
- [NOG protein co-treated with trichostatin A co-treated with dorsomorphin co-treated with 4-(5-benzo(1,3)dioxol-5-yl-4-pyridin-2-yl-1H-imidazol-2-yl)benzamide] results in decreased expression of SMCO4 mRNA (PMID 27188386)
- [NOG protein co-treated with trichostatin A co-treated with dorsomorphin co-treated with 4-(5-benzo(1,3)dioxol-5-yl-4-pyridin-2-yl-1H-imidazol-2-yl)benzamide] results in decreased expression of SMIM14 mRNA (PMID 27188386)
- [NOG protein co-treated with trichostatin A co-treated with dorsomorphin co-treated with 4-(5-benzo(1,3)dioxol-5-yl-4-pyridin-2-yl-1H-imidazol-2-yl)benzamide] results in decreased expression of SMOC1 mRNA (PMID 27188386)
- [NOG protein co-treated with trichostatin A co-treated with dorsomorphin co-treated with 4-(5-benzo(1,3)dioxol-5-yl-4-pyridin-2-yl-1H-imidazol-2-yl)benzamide] results in decreased expression of SNAP91 mRNA (PMID 27188386)
- [NOG protein co-treated with trichostatin A co-treated with dorsomorphin co-treated with 4-(5-benzo(1,3)dioxol-5-yl-4-pyridin-2-yl-1H-imidazol-2-yl)benzamide] results in decreased expression of SNHG10 mRNA (PMID 27188386)
- [NOG protein co-treated with trichostatin A co-treated with dorsomorphin co-treated with 4-(5-benzo(1,3)dioxol-5-yl-4-pyridin-2-yl-1H-imidazol-2-yl)benzamide] results in decreased expression of SNX16 mRNA (PMID 27188386)
- [NOG protein co-treated with trichostatin A co-treated with dorsomorphin co-treated with 4-(5-benzo(1,3)dioxol-5-yl-4-pyridin-2-yl-1H-imidazol-2-yl)benzamide] results in decreased expression of SNX25 mRNA (PMID 27188386)
- [NOG protein co-treated with trichostatin A co-treated with dorsomorphin co-treated with 4-(5-benzo(1,3)dioxol-5-yl-4-pyridin-2-yl-1H-imidazol-2-yl)benzamide] results in decreased expression of SOBP mRNA (PMID 27188386)
- [NOG protein co-treated with trichostatin A co-treated with dorsomorphin co-treated with 4-(5-benzo(1,3)dioxol-5-yl-4-pyridin-2-yl-1H-imidazol-2-yl)benzamide] results in decreased expression of SOCS3 mRNA (PMID 27188386)
- [NOG protein co-treated with trichostatin A co-treated with dorsomorphin co-treated with 4-(5-benzo(1,3)dioxol-5-yl-4-pyridin-2-yl-1H-imidazol-2-yl)benzamide] results in decreased expression of SOCS5 mRNA (PMID 27188386)
- [NOG protein co-treated with trichostatin A co-treated with dorsomorphin co-treated with 4-(5-benzo(1,3)dioxol-5-yl-4-pyridin-2-yl-1H-imidazol-2-yl)benzamide] results in decreased expression of SOCS6 mRNA (PMID 27188386)
- [NOG protein co-treated with trichostatin A co-treated with dorsomorphin co-treated with 4-(5-benzo(1,3)dioxol-5-yl-4-pyridin-2-yl-1H-imidazol-2-yl)benzamide] results in decreased expression of SORCS2 mRNA (PMID 27188386)
- [NOG protein co-treated with trichostatin A co-treated with dorsomorphin co-treated with 4-(5-benzo(1,3)dioxol-5-yl-4-pyridin-2-yl-1H-imidazol-2-yl)benzamide] results in decreased expression of SORL1 mRNA (PMID 27188386)
- [NOG protein co-treated with trichostatin A co-treated with dorsomorphin co-treated with 4-(5-benzo(1,3)dioxol-5-yl-4-pyridin-2-yl-1H-imidazol-2-yl)benzamide] results in decreased expression of SOX11 mRNA (PMID 27188386)
- [NOG protein co-treated with trichostatin A co-treated with dorsomorphin co-treated with 4-(5-benzo(1,3)dioxol-5-yl-4-pyridin-2-yl-1H-imidazol-2-yl)benzamide] results in decreased expression of SOX1 mRNA (PMID 27188386)
- [NOG protein co-treated with trichostatin A co-treated with dorsomorphin co-treated with 4-(5-benzo(1,3)dioxol-5-yl-4-pyridin-2-yl-1H-imidazol-2-yl)benzamide] results in decreased expression of SOX2 mRNA (PMID 27188386)
- [NOG protein co-treated with trichostatin A co-treated with dorsomorphin co-treated with 4-(5-benzo(1,3)dioxol-5-yl-4-pyridin-2-yl-1H-imidazol-2-yl)benzamide] results in decreased expression of SOX2-OT mRNA (PMID 27188386)
- [NOG protein co-treated with trichostatin A co-treated with dorsomorphin co-treated with 4-(5-benzo(1,3)dioxol-5-yl-4-pyridin-2-yl-1H-imidazol-2-yl)benzamide] results in decreased expression of SOX3 mRNA (PMID 27188386)
- [NOG protein co-treated with trichostatin A co-treated with dorsomorphin co-treated with 4-(5-benzo(1,3)dioxol-5-yl-4-pyridin-2-yl-1H-imidazol-2-yl)benzamide] results in decreased expression of SOX4 mRNA (PMID 27188386)
- [NOG protein co-treated with trichostatin A co-treated with dorsomorphin co-treated with 4-(5-benzo(1,3)dioxol-5-yl-4-pyridin-2-yl-1H-imidazol-2-yl)benzamide] results in decreased expression of SP4 mRNA (PMID 27188386)
- [NOG protein co-treated with trichostatin A co-treated with dorsomorphin co-treated with 4-(5-benzo(1,3)dioxol-5-yl-4-pyridin-2-yl-1H-imidazol-2-yl)benzamide] results in decreased expression of SP8 mRNA (PMID 27188386)
- [NOG protein co-treated with trichostatin A co-treated with dorsomorphin co-treated with 4-(5-benzo(1,3)dioxol-5-yl-4-pyridin-2-yl-1H-imidazol-2-yl)benzamide] results in decreased expression of SPA17 mRNA (PMID 27188386)
- [NOG protein co-treated with trichostatin A co-treated with dorsomorphin co-treated with 4-(5-benzo(1,3)dioxol-5-yl-4-pyridin-2-yl-1H-imidazol-2-yl)benzamide] results in decreased expression of SPAG5 mRNA (PMID 27188386)
- [NOG protein co-treated with trichostatin A co-treated with dorsomorphin co-treated with 4-(5-benzo(1,3)dioxol-5-yl-4-pyridin-2-yl-1H-imidazol-2-yl)benzamide] results in decreased expression of SPAG9 mRNA (PMID 27188386)
- [NOG protein co-treated with trichostatin A co-treated with dorsomorphin co-treated with 4-(5-benzo(1,3)dioxol-5-yl-4-pyridin-2-yl-1H-imidazol-2-yl)benzamide] results in decreased expression of SPAST mRNA (PMID 27188386)
- [NOG protein co-treated with trichostatin A co-treated with dorsomorphin co-treated with 4-(5-benzo(1,3)dioxol-5-yl-4-pyridin-2-yl-1H-imidazol-2-yl)benzamide] results in decreased expression of SPATA7 mRNA (PMID 27188386)
- [NOG protein co-treated with trichostatin A co-treated with dorsomorphin co-treated with 4-(5-benzo(1,3)dioxol-5-yl-4-pyridin-2-yl-1H-imidazol-2-yl)benzamide] results in decreased expression of SPON1 mRNA (PMID 27188386)
- [NOG protein co-treated with trichostatin A co-treated with dorsomorphin co-treated with 4-(5-benzo(1,3)dioxol-5-yl-4-pyridin-2-yl-1H-imidazol-2-yl)benzamide] results in decreased expression of SPOP mRNA (PMID 27188386)
- [NOG protein co-treated with trichostatin A co-treated with dorsomorphin co-treated with 4-(5-benzo(1,3)dioxol-5-yl-4-pyridin-2-yl-1H-imidazol-2-yl)benzamide] results in decreased expression of SPRED1 mRNA (PMID 27188386)
- [NOG protein co-treated with trichostatin A co-treated with dorsomorphin co-treated with 4-(5-benzo(1,3)dioxol-5-yl-4-pyridin-2-yl-1H-imidazol-2-yl)benzamide] results in decreased expression of SPRED2 mRNA (PMID 27188386)
- [NOG protein co-treated with trichostatin A co-treated with dorsomorphin co-treated with 4-(5-benzo(1,3)dioxol-5-yl-4-pyridin-2-yl-1H-imidazol-2-yl)benzamide] results in decreased expression of SPRY1 mRNA (PMID 27188386)
- [NOG protein co-treated with trichostatin A co-treated with dorsomorphin co-treated with 4-(5-benzo(1,3)dioxol-5-yl-4-pyridin-2-yl-1H-imidazol-2-yl)benzamide] results in decreased expression of SREK1IP1 mRNA (PMID 27188386)
- [NOG protein co-treated with trichostatin A co-treated with dorsomorphin co-treated with 4-(5-benzo(1,3)dioxol-5-yl-4-pyridin-2-yl-1H-imidazol-2-yl)benzamide] results in decreased expression of SS18L2 mRNA (PMID 27188386)
- [NOG protein co-treated with trichostatin A co-treated with dorsomorphin co-treated with 4-(5-benzo(1,3)dioxol-5-yl-4-pyridin-2-yl-1H-imidazol-2-yl)benzamide] results in decreased expression of SSBP2 mRNA (PMID 27188386)
- [NOG protein co-treated with trichostatin A co-treated with dorsomorphin co-treated with 4-(5-benzo(1,3)dioxol-5-yl-4-pyridin-2-yl-1H-imidazol-2-yl)benzamide] results in decreased expression of SSX2IP mRNA (PMID 27188386)
- [NOG protein co-treated with trichostatin A co-treated with dorsomorphin co-treated with 4-(5-benzo(1,3)dioxol-5-yl-4-pyridin-2-yl-1H-imidazol-2-yl)benzamide] results in decreased expression of ST6GALNAC5 mRNA (PMID 27188386)
- [NOG protein co-treated with trichostatin A co-treated with dorsomorphin co-treated with 4-(5-benzo(1,3)dioxol-5-yl-4-pyridin-2-yl-1H-imidazol-2-yl)benzamide] results in decreased expression of STAT5B mRNA (PMID 27188386)
- [NOG protein co-treated with trichostatin A co-treated with dorsomorphin co-treated with 4-(5-benzo(1,3)dioxol-5-yl-4-pyridin-2-yl-1H-imidazol-2-yl)benzamide] results in decreased expression of STC2 mRNA (PMID 27188386)
- [NOG protein co-treated with trichostatin A co-treated with dorsomorphin co-treated with 4-(5-benzo(1,3)dioxol-5-yl-4-pyridin-2-yl-1H-imidazol-2-yl)benzamide] results in decreased expression of STK32A mRNA (PMID 27188386)
- [NOG protein co-treated with trichostatin A co-treated with dorsomorphin co-treated with 4-(5-benzo(1,3)dioxol-5-yl-4-pyridin-2-yl-1H-imidazol-2-yl)benzamide] results in decreased expression of STK32C mRNA (PMID 27188386)
- [NOG protein co-treated with trichostatin A co-treated with dorsomorphin co-treated with 4-(5-benzo(1,3)dioxol-5-yl-4-pyridin-2-yl-1H-imidazol-2-yl)benzamide] results in decreased expression of STON1 mRNA (PMID 27188386)
- [NOG protein co-treated with trichostatin A co-treated with dorsomorphin co-treated with 4-(5-benzo(1,3)dioxol-5-yl-4-pyridin-2-yl-1H-imidazol-2-yl)benzamide] results in decreased expression of STON2 mRNA (PMID 27188386)
- [NOG protein co-treated with trichostatin A co-treated with dorsomorphin co-treated with 4-(5-benzo(1,3)dioxol-5-yl-4-pyridin-2-yl-1H-imidazol-2-yl)benzamide] results in decreased expression of STOX1 mRNA (PMID 27188386)
- [NOG protein co-treated with trichostatin A co-treated with dorsomorphin co-treated with 4-(5-benzo(1,3)dioxol-5-yl-4-pyridin-2-yl-1H-imidazol-2-yl)benzamide] results in decreased expression of STRIP2 mRNA (PMID 27188386)
- [NOG protein co-treated with trichostatin A co-treated with dorsomorphin co-treated with 4-(5-benzo(1,3)dioxol-5-yl-4-pyridin-2-yl-1H-imidazol-2-yl)benzamide] results in decreased expression of STYX mRNA (PMID 27188386)
- [NOG protein co-treated with trichostatin A co-treated with dorsomorphin co-treated with 4-(5-benzo(1,3)dioxol-5-yl-4-pyridin-2-yl-1H-imidazol-2-yl)benzamide] results in decreased expression of SUGP2 mRNA (PMID 27188386)
- [NOG protein co-treated with trichostatin A co-treated with dorsomorphin co-treated with 4-(5-benzo(1,3)dioxol-5-yl-4-pyridin-2-yl-1H-imidazol-2-yl)benzamide] results in decreased expression of SULF1 mRNA (PMID 27188386)
- [NOG protein co-treated with trichostatin A co-treated with dorsomorphin co-treated with 4-(5-benzo(1,3)dioxol-5-yl-4-pyridin-2-yl-1H-imidazol-2-yl)benzamide] results in decreased expression of SUMO3 mRNA (PMID 27188386)
- [NOG protein co-treated with trichostatin A co-treated with dorsomorphin co-treated with 4-(5-benzo(1,3)dioxol-5-yl-4-pyridin-2-yl-1H-imidazol-2-yl)benzamide] results in decreased expression of SUPT16H mRNA (PMID 27188386)
- [NOG protein co-treated with trichostatin A co-treated with dorsomorphin co-treated with 4-(5-benzo(1,3)dioxol-5-yl-4-pyridin-2-yl-1H-imidazol-2-yl)benzamide] results in decreased expression of SUSD6 mRNA (PMID 27188386)
- [NOG protein co-treated with trichostatin A co-treated with dorsomorphin co-treated with 4-(5-benzo(1,3)dioxol-5-yl-4-pyridin-2-yl-1H-imidazol-2-yl)benzamide] results in decreased expression of SV2A mRNA (PMID 27188386)
- [NOG protein co-treated with trichostatin A co-treated with dorsomorphin co-treated with 4-(5-benzo(1,3)dioxol-5-yl-4-pyridin-2-yl-1H-imidazol-2-yl)benzamide] results in decreased expression of SVIP mRNA (PMID 27188386)
- [NOG protein co-treated with trichostatin A co-treated with dorsomorphin co-treated with 4-(5-benzo(1,3)dioxol-5-yl-4-pyridin-2-yl-1H-imidazol-2-yl)benzamide] results in decreased expression of SYNCRIP mRNA (PMID 27188386)
- [NOG protein co-treated with trichostatin A co-treated with dorsomorphin co-treated with 4-(5-benzo(1,3)dioxol-5-yl-4-pyridin-2-yl-1H-imidazol-2-yl)benzamide] results in decreased expression of SYNE2 mRNA (PMID 27188386)
- [NOG protein co-treated with trichostatin A co-treated with dorsomorphin co-treated with 4-(5-benzo(1,3)dioxol-5-yl-4-pyridin-2-yl-1H-imidazol-2-yl)benzamide] results in decreased expression of SYT11 mRNA (PMID 27188386)
- [NOG protein co-treated with trichostatin A co-treated with dorsomorphin co-treated with 4-(5-benzo(1,3)dioxol-5-yl-4-pyridin-2-yl-1H-imidazol-2-yl)benzamide] results in decreased expression of SYT1 mRNA (PMID 27188386)
- [NOG protein co-treated with trichostatin A co-treated with dorsomorphin co-treated with 4-(5-benzo(1,3)dioxol-5-yl-4-pyridin-2-yl-1H-imidazol-2-yl)benzamide] results in decreased expression of SYTL2 mRNA (PMID 27188386)
- [NOG protein co-treated with trichostatin A co-treated with dorsomorphin co-treated with 4-(5-benzo(1,3)dioxol-5-yl-4-pyridin-2-yl-1H-imidazol-2-yl)benzamide] results in decreased expression of TAB2 mRNA (PMID 27188386)
- [NOG protein co-treated with trichostatin A co-treated with dorsomorphin co-treated with 4-(5-benzo(1,3)dioxol-5-yl-4-pyridin-2-yl-1H-imidazol-2-yl)benzamide] results in decreased expression of TADA1 mRNA (PMID 27188386)
- [NOG protein co-treated with trichostatin A co-treated with dorsomorphin co-treated with 4-(5-benzo(1,3)dioxol-5-yl-4-pyridin-2-yl-1H-imidazol-2-yl)benzamide] results in decreased expression of TAOK1 mRNA (PMID 27188386)
- [NOG protein co-treated with trichostatin A co-treated with dorsomorphin co-treated with 4-(5-benzo(1,3)dioxol-5-yl-4-pyridin-2-yl-1H-imidazol-2-yl)benzamide] results in decreased expression of TARDBP mRNA (PMID 27188386)
- [NOG protein co-treated with trichostatin A co-treated with dorsomorphin co-treated with 4-(5-benzo(1,3)dioxol-5-yl-4-pyridin-2-yl-1H-imidazol-2-yl)benzamide] results in decreased expression of TARS3 mRNA (PMID 27188386)
- [NOG protein co-treated with trichostatin A co-treated with dorsomorphin co-treated with 4-(5-benzo(1,3)dioxol-5-yl-4-pyridin-2-yl-1H-imidazol-2-yl)benzamide] results in decreased expression of TBC1D30 mRNA (PMID 27188386)
- [NOG protein co-treated with trichostatin A co-treated with dorsomorphin co-treated with 4-(5-benzo(1,3)dioxol-5-yl-4-pyridin-2-yl-1H-imidazol-2-yl)benzamide] results in decreased expression of TBC1D9 mRNA (PMID 27188386)
- [NOG protein co-treated with trichostatin A co-treated with dorsomorphin co-treated with 4-(5-benzo(1,3)dioxol-5-yl-4-pyridin-2-yl-1H-imidazol-2-yl)benzamide] results in decreased expression of TBL1X mRNA (PMID 27188386)
- [NOG protein co-treated with trichostatin A co-treated with dorsomorphin co-treated with 4-(5-benzo(1,3)dioxol-5-yl-4-pyridin-2-yl-1H-imidazol-2-yl)benzamide] results in decreased expression of TBL1XR1 mRNA (PMID 27188386)
- [NOG protein co-treated with trichostatin A co-treated with dorsomorphin co-treated with 4-(5-benzo(1,3)dioxol-5-yl-4-pyridin-2-yl-1H-imidazol-2-yl)benzamide] results in decreased expression of TCEAL7 mRNA (PMID 27188386)
- [NOG protein co-treated with trichostatin A co-treated with dorsomorphin co-treated with 4-(5-benzo(1,3)dioxol-5-yl-4-pyridin-2-yl-1H-imidazol-2-yl)benzamide] results in decreased expression of TCF3 mRNA (PMID 27188386)
- [NOG protein co-treated with trichostatin A co-treated with dorsomorphin co-treated with 4-(5-benzo(1,3)dioxol-5-yl-4-pyridin-2-yl-1H-imidazol-2-yl)benzamide] results in decreased expression of TCF4 mRNA (PMID 27188386)
- [NOG protein co-treated with trichostatin A co-treated with dorsomorphin co-treated with 4-(5-benzo(1,3)dioxol-5-yl-4-pyridin-2-yl-1H-imidazol-2-yl)benzamide] results in decreased expression of TCF7L2 mRNA (PMID 27188386)
- [NOG protein co-treated with trichostatin A co-treated with dorsomorphin co-treated with 4-(5-benzo(1,3)dioxol-5-yl-4-pyridin-2-yl-1H-imidazol-2-yl)benzamide] results in decreased expression of TCIM mRNA (PMID 27188386)
- [NOG protein co-treated with trichostatin A co-treated with dorsomorphin co-treated with 4-(5-benzo(1,3)dioxol-5-yl-4-pyridin-2-yl-1H-imidazol-2-yl)benzamide] results in decreased expression of TENT5A mRNA (PMID 27188386)
- [NOG protein co-treated with trichostatin A co-treated with dorsomorphin co-treated with 4-(5-benzo(1,3)dioxol-5-yl-4-pyridin-2-yl-1H-imidazol-2-yl)benzamide] results in decreased expression of TET2 mRNA (PMID 27188386)
- [NOG protein co-treated with trichostatin A co-treated with dorsomorphin co-treated with 4-(5-benzo(1,3)dioxol-5-yl-4-pyridin-2-yl-1H-imidazol-2-yl)benzamide] results in decreased expression of TFDP2 mRNA (PMID 27188386)
- [NOG protein co-treated with trichostatin A co-treated with dorsomorphin co-treated with 4-(5-benzo(1,3)dioxol-5-yl-4-pyridin-2-yl-1H-imidazol-2-yl)benzamide] results in decreased expression of TGIF1 mRNA (PMID 27188386)
- [NOG protein co-treated with trichostatin A co-treated with dorsomorphin co-treated with 4-(5-benzo(1,3)dioxol-5-yl-4-pyridin-2-yl-1H-imidazol-2-yl)benzamide] results in decreased expression of THAP1 mRNA (PMID 27188386)
